Gykl1 (MGI:MGI:891990)
GO-CAM causal activity model. Organism: Mus musculus.

Other statements:
- Gykl1 (located in mitochondrion) [PMID 18614015]